Pathway: L-methionine biosynthesis via de novo pathway
Organism: Streptococcus gordonii (strain Challis / ATCC 35105 / BCRC 15272 / CH1 / DL1 / V288)

Class: Amino-acid biosynthesis

Sub-pathway: L-methionine from L-homocysteine (MetE route)
Step 1 of 1: 5-methyltetrahydropteroyltriglutamate--homocysteine methyltransferase, gene metE (SGO_0310), UniProt A8AV19, EC 2.1.1.14
  5-methyltetrahydropteroyltri-L-glutamate + L-homocysteine = tetrahydropteroyltri-L-glutamate + L-methionine [RHEA:21196]
  Cofactors: Zn(2+)
  Function: Catalyzes the transfer of a methyl group from 5-methyltetrahydrofolate to homocysteine resulting in methionine formation.
  Evidence for the pathway: by sequence model

Sub-pathway: O-acetyl-L-homoserine from L-homoserine
Step 1 of 1: Homoserine O-acetyltransferase, gene metAA (SGO_1002), UniProt A8AWY1, EC 2.3.1.31
  L-homoserine + acetyl-CoA = O-acetyl-L-homoserine + CoA [RHEA:13701]
  Location: Cytoplasm
  Function: Transfers an acetyl group from acetyl-CoA to L-homoserine, forming acetyl-L-homoserine.
  Evidence for the pathway: by sequence model
